Amotl1 (MGI:MGI:1922973)
GO-CAM causal activity model. Organism: Mus musculus.

Annotated activities:
- Amotl1 has identical protein binding [sequence orthology: GO_REF:0000008]
- Amotl1 acts causally upstream of or within positive regulation of blood vessel endothelial cell migration [mutant phenotype: PMID 19590046]
- Amotl1 acts causally upstream of or within hippo signaling [sequence orthology: GO_REF:0000008]
- Amotl1 acts causally upstream of or within establishment of cell polarity involved in ameboidal cell migration (occurs in aorta endothelium; occurs in aortic endothelial cell) [mutant phenotype: PMID 19590046]
- Amotl1 has protein binding; input Mpdz [physical interaction: PMID 17397395]
- Amotl1 has protein binding; input Pals1 [physical interaction: PMID 18824598]
- Amotl1 has protein binding; input Patj [physical interaction: PMID 17397395]
- Amotl1 has protein binding; input Plekhg5 [physical interaction: PMID 18824598]
- Amotl1 has protein binding; input Lin7a [physical interaction: PMID 18824598]
- Amotl1 has protein binding; input Amot [physical interaction: PMID 19590046]
Other statements:
- Amotl1 (located in apical plasma membrane) [direct assay: PMID 17397395]
- Amotl1 (located in bicellular tight junction (part of aorta endothelium; part of aortic endothelial cell)) [direct assay: PMID 19590046]
- Amotl1 (located in bicellular tight junction (part of lacrimal drainage system; part of acinar cell)) [direct assay: PMID 11733531]
- Amotl1 (located in bicellular tight junction (part of pancreas; part of epithelial cell)) [direct assay: PMID 17397395]
- Amotl1 (located in bicellular tight junction (part of salivary gland epithelium; part of epithelial cell)) [direct assay: PMID 17397395]
- Amotl1 (located in bicellular tight junction) [sequence orthology: GO_REF:0000008]
- Amotl1 (located in cytoplasmic vesicle) [direct assay: PMID 17397395]
- Amotl1 (located in lamellipodium (part of aortic endothelial cell; part of aorta endothelium)) [direct assay: PMID 19590046]